hcrt (ZFIN:ZDB-GENE-040324-1)
Organism: Danio rerio
Type: Gene Ontology causal activity model

Annotated activities:
- hcrt acts causally upstream of or within circadian sleep/wake cycle, wakefulness [mutant phenotype: PMID 17182791]
- hcrt acts causally upstream of or within sleep [genetic interaction, mutant phenotype: PMID 26374985]
- hcrt acts causally upstream of or within response to starvation [direct assay: PMID 15936519]
- hcrt acts causally upstream of or within multicellular organismal response to stress [expression pattern: PMID 25748166]
- hcrt has orexin receptor binding [sequence similarity: PMID 15028760]